Relations of Homo sapiens CFAP58-DT in Comparative Toxicogenomics Database, through Pathway Commons

CFAP58-DT is affected by Lactic Acid [PMID 30851411].